MNXR172233: acetate--CoA ligase (ADP-forming)

Reaction: 2-methylpropanoyl-CoA + ADP + phosphate = 2-methylpropanoate + ATP + CoA
Mass and charge balanced.
Compounds:
- 2-methylpropanoyl-CoA (MNXM1104531; chebi:57338), C25H38N7O17P3S, charge -4, SMILES CC(C)C(=O)SCCNC(=O)CCNC(=O)[C@H](O)C(C)(C)COP(=O)([O-])OP(=O)([O-])OC[C@H]1O[C@@H](N2C=NC3=C2N=CN=C3N)[C@H](O)[C@@H]1OP(=O)([O-])[O-]
- ADP (MNXM40333; chebi:456216), C10H12N5O10P2, charge -3, SMILES NC1=NC=NC2=C1N=CN2[C@@H]1O[C@H](COP(=O)([O-])OP(=O)([O-])[O-])[C@@H](O)[C@H]1O
- phosphate (MNXM9; chebi:43474), HO4P, charge -2, SMILES [H]OP(=O)([O-])[O-]
- 2-methylpropanoate (MNXM1137660; chebi:48944), C4H7O2, charge -1, SMILES CC(C)C(=O)[O-]
- ATP (MNXM3; chebi:30616), C10H12N5O13P3, charge -4, SMILES NC1=NC=NC2=C1N=CN2[C@@H]1O[C@H](COP(=O)([O-])OP(=O)([O-])OP(=O)([O-])[O-])[C@@H](O)[C@H]1O
- CoA (MNXM727276; chebi:57287), C21H32N7O16P3S, charge -4, SMILES CC(C)(COP(=O)([O-])OP(=O)([O-])OC[C@H]1O[C@@H](N2C=NC3=C2N=CN=C3N)[C@H](O)[C@@H]1OP(=O)([O-])[O-])[C@@H](O)C(=O)NCCC(=O)NCCS
EC numbers: 6.2.1.13 (acetate--CoA ligase (ADP-forming))

The same reaction in each source database:
- SABIO-RK 14346: ADP + Phosphate + 2-Methylpropanoyl-CoA = ATP + Coenzyme A + Isobutanoate
